Pathway: gluconeogenesis
Organism: Pseudomonas putida (strain ATCC 47054 / DSM 6125 / CFBP 8728 / NCIMB 11950 / KT2440)

Class: Carbohydrate biosynthesis

Member: Fructose-1,6-bisphosphatase class 1, gene fbp (PP_5040), UniProt Q88CY9, EC 3.1.3.11
  beta-D-fructose 1,6-bisphosphate + H2O = beta-D-fructose 6-phosphate + phosphate [RHEA:11064]
  Cofactors: Mg(2+)
  Location: Cytoplasm
  Evidence for the pathway: by sequence model
Member: Glucose-6-phosphate isomerase 1, gene pgi1 (PP_1808), UniProt Q88LW9, EC 5.3.1.9
  alpha-D-glucose 6-phosphate = beta-D-fructose 6-phosphate [RHEA:11816]
  Location: Cytoplasm
  Function: Catalyzes the reversible isomerization of glucose-6-phosphate to fructose-6-phosphate.
  Evidence for the pathway: by sequence model
Member: Glucose-6-phosphate isomerase 2, gene pgi2 (PP_4701), UniProt Q88DW7, EC 5.3.1.9
  alpha-D-glucose 6-phosphate = beta-D-fructose 6-phosphate [RHEA:11816]
  Location: Cytoplasm
  Evidence for the pathway: by sequence model
Member: Triosephosphate isomerase, gene tpiA (PP_4715), UniProt Q88DV4, EC 5.3.1.1
  D-glyceraldehyde 3-phosphate = dihydroxyacetone phosphate [RHEA:18585]
  Location: Cytoplasm
  Function: Involved in the gluconeogenesis. Catalyzes stereospecifically the conversion of dihydroxyacetone phosphate (DHAP) to D-glyceraldehyde-3-phosphate (G3P).
  Evidence for the pathway: by sequence model
